Fatty acid biosynthesis in Desulforudis audaxviator (strain MP104C)

Class: Lipid metabolism

Member: Acyl carrier protein, gene acpP (Daud_0643), UniProt B1I2D2
  Location: Cytoplasm
  Function: Carrier of the growing fatty acid chain in fatty acid biosynthesis.
  Evidence for the pathway: by sequence model
